iUMN146_1321: Glycolysis/Gluconeogenesis
Organism: Escherichia coli UM146
22 reactions and 32 genes.

reaction | equation | compartment | EC | gene rule | PMID
Enolase | D-Glycerate 2-phosphate <-> H2O + Phosphoenolpyruvate | cytosol | 4.2.1.11 | eno | -
Pyruvate kinase | ADP + H+ + Phosphoenolpyruvate -> ATP + Pyruvate | cytosol | 2.7.1.40 | UM146_07880 or UM146_08775 | -
Pyruvate dehydrogenase | CoA + NAD+ + Pyruvate -> Acetyl-CoA + CO2 + NADH | cytosol | 1.8.1.4, 1.2.1.51, 1.2.4.1, 2.3.1.12 | aceE and aceF and UM146_23385 | -
Phosphoenolpyruvate synthase | ATP + H2O + Pyruvate -> AMP + 2 H+ + Phosphoenolpyruvate + Phosphate | cytosol | 2.7.9.2 | UM146_08640 | -
Glucose-1-phosphatase | D-Glucose 1-phosphate + H2O -> D-Glucose + Phosphate | periplasm | 3.1.3.10 | UM146_12605 | -
Phosphoglycerate mutase | D-Glycerate 2-phosphate <-> 3-Phospho-D-glycerate | cytosol | 5.4.2.1, 5.4.2.11, 5.4.2.12 | UM146_18225 or UM146_22745 or gpmA | -
Phosphoglycerate kinase | 3-Phospho-D-glycerate + ATP <-> 3-Phospho-D-glyceroyl phosphate + ADP | cytosol | 2.7.2.3 | pgk | -
Glyceraldehyde-3-phosphate dehydrogenase | Glyceraldehyde 3-phosphate + NAD+ + Phosphate <-> 3-Phospho-D-glyceroyl phosphate + H+ + NADH | cytosol | 1.2.1.12, 1.2.1.59 | UM146_08250 | -
Fructose 6-phosphate aldolase | D-Fructose 6-phosphate <-> Dihydroxyacetone + Glyceraldehyde 3-phosphate | cytosol | 4.1.2 | UM146_13525 or UM146_19990 | -
Fructose-bisphosphate aldolase | D-Fructose 1,6-bisphosphate <-> Dihydroxyacetone phosphate + Glyceraldehyde 3-phosphate | cytosol | 4.1.2.13 | UM146_06305 or UM146_08280 or UM146_01920 | -
Triose-phosphate isomerase | Dihydroxyacetone phosphate <-> Glyceraldehyde 3-phosphate | cytosol | 5.3.1.1 | tpiA | -
Fructose-bisphosphatase | D-Fructose 1,6-bisphosphate + H2O -> D-Fructose 6-phosphate + Phosphate | cytosol | 3.1.3.11 | glpX or UM146_21420 or UM146_01870 | -
Phosphofructokinase | ATP + D-Fructose 6-phosphate -> ADP + D-Fructose 1,6-bisphosphate + H+ | cytosol | 2.7.1.11 | UM146_19810 or UM146_08530 | -
Glucose-6-phosphate isomerase | D-Glucose 6-phosphate <-> D-Fructose 6-phosphate | cytosol | 5.3.1.9 | pgi | -
1,4-alpha-glucan branching enzyme (glycogen -> bglycogen) | Glycogen -> Branching glycogen | cytosol | 2.4.1.18 | UM146_17265 | -
Glycogen phosphorylase | Branching glycogen + Phosphate -> D-Glucose 1-phosphate | cytosol | 2.4.1.1 | UM146_17145 | -
Glucose-1-phosphate adenylyltransferase | ATP + D-Glucose 1-phosphate + H+ -> ADPglucose + Diphosphate | cytosol | 2.7.7.27 | glgC | -
Glycogen synthase (ADPGlc) | ADPglucose -> ADP + Glycogen + H+ | cytosol | 2.4.1.21 | glgA | -
Glycogen phosphorylase | Glycogen + Phosphate -> D-Glucose 1-phosphate | cytosol | - | UM146_17145 | -
Glycogen debranching enzyme (bglycogen -> glycogen) | Branching glycogen -> Glycogen | cytosol | 2.4.1.18 | UM146_17260 | -
Glucose-6-phosphate phosphatase | D-Glucose 6-phosphate + H2O -> D-Glucose + Phosphate | cytosol | 3.1.3.9, 3.1.3.58 | UM146_13540 | -
Hexokinase (D-glucose:ATP) | ATP + D-Glucose -> ADP + D-Glucose 6-phosphate + H+ | cytosol | 2.7.1.1, 2.7.1.2 | glk | -

Genes: UM146_13525, UM146_19990, eno, UM146_06305, UM146_08280, UM146_01920, glpX, UM146_21420, UM146_01870, UM146_12605, UM146_17265, UM146_17145, glgA, UM146_13540, UM146_17260, glgC, glk, UM146_08250, aceE, aceF, UM146_23385, UM146_19810, UM146_08530, pgi, pgk, UM146_18225, UM146_22745, gpmA, UM146_08640, tpiA, UM146_07880, UM146_08775